Pathway figure: Inverse relationship between canonical and non-canonical Hedgehog signaling in colon cancer stem cell (CSC) differentiation
Paper: Cell fate in colon cancer stem cells: To GLI or not to GLI?. Joseph L. Regan. Mol Cell Oncol. 2018;5(3):e1445940. PMC6149873, F1
Candidate Homo sapiens genes, from OCR of the figure and alias matching: SMO, PTCH1, GLI1

Caption: Inverse relationship between canonical and non-canonical Hedgehog signaling in colon cancer stem cell (CSC) differentiation. Hedgehog signaling in colon cancer is SHH dependent and both autocrine and paracrine signaling occurs. In canonical Hedgehog signaling, SHH binds to its receptor PTCH1 to relieve it from its repression of SMO, which then activates a downstream signaling pathway that results in the activation of GLI. GLI proteins then translocate to the nucleus where they regulate the transcription of target genes that lead to the inhibition of Wnt signaling and tumor cell differentiation. Binding of SHH to PTCH1 in colon CSCs results in SMO-independent GLI-independent non-canonical Hedgehog, which acts as a positive regulator of Wnt signaling to block CSC differentiation.
